higenamine
Rattus norvegicus, Comparative Toxicogenomics Database, MeSH C012348

Interactions in context:
- higenamine inhibits the reaction [Alloxan results in increased activity of ACHE protein] (PMID 36297317)
- higenamine inhibits the reaction [Alloxan results in decreased activity of CAT protein] (PMID 36297317)

Effects on cell and tissue processes:
- higenamine inhibits the reaction [[Alloxan affects glucose homeostasis] which results in increased abundance of Glucose], in Blood (PMID 36297317)
- higenamine inhibits the reaction [[Alloxan affects glutathione metabolic process] which results in decreased abundance of Glutathione], in Serum (PMID 36297317)
- higenamine inhibits the reaction [[Alloxan results in increased membrane lipid catabolic process] which results in increased abundance of Thiobarbituric Acid Reactive Substances], in Blood (PMID 36297317)
- higenamine inhibits the reaction [Alloxan results in increased negative regulation of glutathione peroxidase activity], in Serum (PMID 36297317)
- higenamine inhibits the reaction [Alloxan results in increased negative regulation of superoxide dismutase activity], in Blood (PMID 36297317)
